MNXR143133: UDP-GlcNAc:N-acetyl-D-glucosaminyl diphosphodolichol N-acetyl-D-glucosaminyltransferase (uterus)

Reaction: 10 UDP + N,N'-Diacetylchitobiosyldiphosphodolichol, human uterine homolog = N-Acetyl-D-glucosaminyldiphosphodolichol, human uterine homolog + 10 UDP-N-acetyl-alpha-D-glucosamine
Not balanced or not checked.
Compounds:
- UDP (MNXM1102128; chebi:58223), C9H11N2O12P2, charge -3, SMILES O=C1C=CN([C@@H]2O[C@H](COP(=O)([O-])OP(=O)([O-])[O-])[C@@H](O)[C@H]2O)C(=O)N1
- N,N'-Diacetylchitobiosyldiphosphodolichol, human uterine homolog (MNXM1103895; biggM:chito2pdol_U), C41H70N2O17P2, charge -2, SMILES CC(=O)N[C@H]1[C@@H](OP(=O)([O-])OP(=O)([O-])OCCC(C)CC/C=C(/C)CC/C=C(\C)CC/C=C(\C)CCC=C(C)C)O[C@H](CO)[C@@H](O[C@@H]2O[C@H](CO)[C@@H](O)[C@H](O)[C@H]2NC(C)=O)[C@@H]1O
- N-Acetyl-D-glucosaminyldiphosphodolichol, human uterine homolog (MNXM1103899; biggM:naglc2p_U), C33H57NO12P2, charge -2, SMILES CC(=O)N[C@H]1[C@@H](OP(=O)([O-])OP(=O)([O-])OCCC(C)CC/C=C(/C)CC/C=C(\C)CC/C=C(\C)CCC=C(C)C)O[C@H](CO)[C@@H](O)[C@@H]1O
- UDP-N-acetyl-alpha-D-glucosamine (MNXM1104529; chebi:57705), C17H25N3O17P2, charge -2, SMILES CC(=O)N[C@H]1[C@@H](OP(=O)([O-])OP(=O)([O-])OC[C@H]2O[C@@H](N3C=CC(=O)NC3=O)[C@H](O)[C@@H]2O)O[C@H](CO)[C@@H](O)[C@@H]1O

The same reaction in each source database:
- BiGG GLCNACT_U (UDP-GlcNAc:N-acetyl-D-glucosaminyl diphosphodolichol N-acetyl-D-glucosaminyltransferase (uterus)): H+ + UDP C9H11N2O12P2 + 0.1 N,N'-Diacetylchitobiosyldiphosphodolichol, human uterine homolog = UDP-N-acetyl-D-glucosamine + 0.1 N-Acetyl-D-glucosaminyldiphosphodolichol, human uterine homolog
